Signed pathway graph from Reactome. Organism: Homo sapiens.

ATP activates or gives rise to (+) ADP; phosphorylated pyruvate dehydrogenase complex
H2O activates or gives rise to (+) pyruvate dehydrogenase E1 complex; phosphate
Inactive PDHE1 complex activates or gives rise to (+) pyruvate dehydrogenase E1 complex; phosphate
pyruvate dehydrogenase complex activates or gives rise to (+) ADP; phosphorylated pyruvate dehydrogenase complex
Acetyl-CoA activates or gives rise to (+) phosphorylated pyruvate dehydrogenase complex
Mg2+ activates or gives rise to (+) phosphate
NADH activates or gives rise to (+) phosphorylated pyruvate dehydrogenase complex
PDK2 activates or gives rise to (+) phosphorylated pyruvate dehydrogenase complex
Pyruvate inhibits (-) phosphorylated pyruvate dehydrogenase complex

Genes (1): PDK2

Pathway: Regulation of pyruvate dehydrogenase complex (PDC)